tebuconazole
Chrysemys picta, Comparative Toxicogenomics Database, MeSH C087114

Interactions in context:
- tebuconazole inhibits the reaction [[6-fluorotestosterone co-treated with Norgestrel] binds to and results in increased activity of AR protein] (PMID 33049310)
